Combined Yeast-derived Beta-Glucan with Anti-tumor Monoclonal Antibody for Cancer Immunotherapy.
Combined Yeast-derived β-Glucan with Anti-tumor Monoclonal Antibody for Cancer Immunotherapy. Jingjing Liu, et al. Exp Mol Pathol. ;86(3):208-214. PMC2685877, Figure 1

Briefly, the Phagocytosis Phase is characterized by the uptake of WGPs by gastrointestinal macrophages that are associated with M cells within the gut-associated lymphoid tissue (GALT) near the Peyer’s patches. The Processing and Priming Phase is characterized by the migration of macrophages from GALT to lymphoid organs, including spleen, lymph nodes, and bone marrow. WGPs also stimulate DCs for IL-12 and TNF-α production. During this time, the particulate β-glucan WGPs are digested and small soluble β-glucan is released, which primes neutrophils in a CR3-dependent manner. The Innate Effector Phase is characterized by the egress of β-glucan-primed neutrophils to the tumor in the response to C5a within the tumor milieu. Anti-tumor mAbs or natural Ab binds to tumor-associated antigens (TAA) to initiate the classical pathway of complement activation, leading to iC3b deposition on tumors. β-Glucan-primed neutrophils can engage iC3b-opsonized tumor cells for cytotoxicity. The Adaptive Effector Phase is characterized by the activation and maturation of immature DCs by WGPs. The combined WGP with antitumor mAb therapy eradicates tumors and releases tumor antigens. Immature DCs that capture tumor antigens are activated by WGPs. WGPs also stimulate DCs for IL-12 production. Maturated DCs in turn activate antigen-specific CD4 and CD8 T cells to eradicate residual tumors. PMN: polymorphonuclear leukocytes

Candidate Homo sapiens genes, from OCR of the figure and alias matching: CD28, APC, CD40, CD4, TH
